Ubiquinone biosynthetic process (Human).
GO-CAM causal activity model. Organism: Homo sapiens.
Gene products: COQ2, COQ3, COQ4, COQ5, COQ6, COQ7, COQ9, FDX2, FDXR, PDSS1, PDSS2

Activities:
1. all-trans-decaprenyl-diphosphate synthase activity, enabled by PDSS1 [direct assay: PMID 16262699]
   occurs in: mitochondrion [PMID 34800366]
   output: all-trans-decaprenyl diphosphate(3-) [PMID 16262699]
   part of: ubiquinone biosynthetic process [PMID 16262699]
2. all-trans-decaprenyl-diphosphate synthase activity, enabled by PDSS2 [direct assay: PMID 16262699]
   occurs in: mitochondrion [PMID 34800366]
   output: all-trans-decaprenyl diphosphate(3-) [PMID 16262699]
   part of: ubiquinone biosynthetic process [PMID 16262699]
3. 4-hydroxybenzoate polyprenyltransferase activity, enabled by COQ2 [mutant phenotype: PMID 16400613, PMID 17374725]
   all-trans-decaprenyl diphosphate(3-) => 4-hydroxy-3-all-trans-decaprenylbenzoate [PMID 16400613, PMID 17374725]
   occurs in: mitochondrial inner membrane [PMID 27493029]
   part of: ubiquinone biosynthetic process [PMID 15153069, PMID 16400613]
4. ferredoxin-NADP+ reductase activity, enabled by FDXR [direct assay: PMID 38425362]
   occurs in: mitochondrion [PMID 29040572]
   part of: ubiquinone biosynthetic process [PMID 38425362]
   directly positively regulates (+) step 5 (FDX2 electron transfer activity) [direct assay: PMID 38425362]
5. electron transfer activity, enabled by FDX2 [direct assay: PMID 38425362]
   occurs in: mitochondrion [PMID 24281368]
   part of: ubiquinone biosynthetic process [PMID 38425362]
   provides input for step 6 (COQ6 4-hydroxy-3-all-trans-polyprenylbenzoate oxygenase activity) [direct assay: PMID 38425362]; step 9 (COQ6 2-methoxy-6-polyprenolphenol 4-hydroxylase activity) [direct assay: PMID 38425362]
6. 4-hydroxy-3-all-trans-polyprenylbenzoate oxygenase activity, enabled by COQ6 [direct assay: PMID 38425362]
   4-hydroxy-3-all-trans-decaprenylbenzoate => 3-decaprenyl-4,5-dihydroxybenzoate [PMID 38425362]
   occurs in: mitochondrial inner membrane [PMID 27499296]
   part of: ubiquinone biosynthetic process [PMID 38425362]
7. polyprenyldihydroxybenzoate methyltransferase activity, enabled by COQ3 [direct assay: PMID 38425362]
   3-decaprenyl-4,5-dihydroxybenzoate => 3-decaprenyl-4-hydroxy-5-methoxybenzoate [PMID 38425362]
   occurs in: mitochondrial inner membrane [PMID 27499296]
   part of: ubiquinone biosynthetic process [PMID 38425362]
8. 4-hydroxy-3-methoxy-5-polyprenylbenzoate decarboxylase activity, enabled by COQ4 [direct assay: PMID 38425362]
   3-decaprenyl-4-hydroxy-5-methoxybenzoate => 2-decaprenyl-6-methoxyphenol [PMID 38425362]
   occurs in: mitochondrial inner membrane [PMID 27499296]
   part of: ubiquinone biosynthetic process [PMID 38425362]
9. 2-methoxy-6-polyprenolphenol 4-hydroxylase activity, enabled by COQ6 [direct assay: PMID 38425362]
   2-decaprenyl-6-methoxyphenol => 2-decaprenyl-6-methoxyhydroquinone [PMID 38425362]
   occurs in: mitochondrial inner membrane [PMID 27499296]
   part of: ubiquinone biosynthetic process [PMID 38425362]
10. 2-methoxy-6-polyprenyl-1,4-benzoquinol methyltransferase activity, enabled by COQ5 [direct assay: PMID 38425362]
   2-decaprenyl-6-methoxyhydroquinone => 2-decaprenyl-6-methoxy-3-methylhydroquinone [PMID 38425362]
   occurs in: mitochondrial inner membrane [PMID 27499296]
   part of: ubiquinone biosynthetic process [PMID 38425362]
11. monooxygenase activity, enabled by protein [direct assay: PMID 38425362]
   2-decaprenyl-6-methoxy-3-methylhydroquinone => 2-methoxy-5-methyl-6-all-trans-polyprenylbenzoquinone [PMID 38425362]
   part of: ubiquinone biosynthetic process [PMID 38425362]
12. isoprenoid binding, enabled by COQ9 [direct assay: PMID 38425362]
   occurs in: mitochondrion [PMID 27499296]
   part of: ubiquinone biosynthetic process [PMID 38425362]
   directly positively regulates (+) step 13 (COQ7 3-demethoxyubiquinone 3-hydroxylase (NADH) activity) [direct assay: PMID 38425362]
13. 3-demethoxyubiquinone 3-hydroxylase (NADH) activity, enabled by COQ7 [direct assay: PMID 38425362]
   2-methoxy-5-methyl-6-all-trans-polyprenylbenzoquinone => 3-demethylubiquinone(1-) [PMID 38425362]
   occurs in: mitochondrion [PMID 25961505]
   part of: ubiquinone biosynthetic process [PMID 38425362]
14. 3-demethylubiquinone 3-O-methyltransferase activity, enabled by COQ3 [direct assay: PMID 38425362]
   3-demethylubiquinone(1-) => ubiquinones [PMID 38425362]
   occurs in: mitochondrial inner membrane [PMID 27499296]
   part of: ubiquinone biosynthetic process [PMID 38425362]